Pathway figure: Protein-protein interaction (PPI) network of DEmRNAs and module analysis
Paper: Transcriptome analysis of chicken fibroblast following transforming growth factor β1-mediated activation. Taijiang Hou, et al. Poult Sci. 2025 Oct;104(10). PMC12329111, F5
Candidate Homo sapiens genes, from OCR of the figure and alias matching: DGUOK, TSC1, TSC2, SEA, MST1R, SLC25A1, ACTA1, ACTA2, ACTB, ACTC1, ACTG1, ACTG2, RASA1, RGS6, MAPK1, MAPK3, MAPK11, MAPK12, MAPK13, MAPK14, MAPK8, MAPK9, MAPK10

Caption: Protein-protein interaction (PPI) network of DEmRNAs and module analysis. A total of 1280 DEmRNAs (nodes) with known functions were identified in the PPI network. The color legend shows the expression pattern of DEmRNAs, with red indicating up-regulated DEmRNAs and blue indicating down-regulated DEmRNAs. The elliptical areas represent four key modules (module I in blue, module II in green, module III in pink and module IV in purple). The subnetworks of DEmRNA interactions and the most enriched signaling pathways in the four modules (P < 0.05) are respectively described
